Organism: Bacteroides fragilis (strain YCH46)

Sub-pathway: L-glutamate 5-semialdehyde from L-glutamate
Step 2 of 2: Gamma-glutamyl phosphate reductase, gene proA (BF0498), UniProt Q64Z29, EC 1.2.1.41
  L-glutamate 5-semialdehyde + phosphate + NADP(+) = L-glutamyl 5-phosphate + NADPH + H(+) [RHEA:19541]
  Location: Cytoplasm
  Evidence for the pathway: by sequence model

Pathway: L-proline biosynthesis (amino-acid biosynthesis) in Bacteroides fragilis (strain YCH46).
